Equation: androsterone + NADP(+) = 5alpha-androstan-3,17-dione + NADPH + H(+)
Left side:
- androsterone: CHEBI:16032; formula C19H30O2, charge 0; SMILES C[C@]12CC[C@@H](O)C[C@@H]1CC[C@@H]1[C@@H]2CC[C@]2(C)C(=O)CC[C@@H]12
- NADP(+) [NADP(3−)]: CHEBI:58349; formula C21H25N7O17P3, charge -3; SMILES NC(=O)c1ccc[n+]([C@@H]2O[C@H](COP(=O)([O-])OP(=O)([O-])OC[C@H]3O[C@@H](n4cnc5c(N)ncnc54)[C@H](OP(=O)([O-])[O-])[C@@H]3O)[C@@H](O)[C@H]2O)c1
Right side:
- 5alpha-androstan-3,17-dione [5α-androstane-3,17-dione]: CHEBI:15994; formula C19H28O2, charge 0; SMILES C[C@]12CCC(=O)C[C@@H]1CC[C@@H]1[C@@H]2CC[C@]2(C)C(=O)CC[C@@H]12
- NADPH [NADPH(4−)]: CHEBI:57783; formula C21H26N7O17P3, charge -4; SMILES NC(=O)C1=CN([C@@H]2O[C@H](COP(=O)([O-])OP(=O)([O-])OC[C@H]3O[C@@H](n4cnc5c(N)ncnc54)[C@H](OP(=O)([O-])[O-])[C@@H]3O)[C@@H](O)[C@H]2O)C=CC1
- H(+) [hydron]: CHEBI:15378; formula H, charge 1; SMILES [H+]
Reaction SMILES (left to right): [H][C@@]12CC[C@]3([H])[C@]([H])(CC[C@]4(C)C(=O)CC[C@@]34[H])[C@@]1(C)CC[C@@H](O)C2.NC(=O)C1=CC=C[N+]([C@@H]2O[C@H](COP(=O)([O-])OP(=O)([O-])OC[C@H]3O[C@@H](N4C=NC5=C4N=CN=C5N)[C@H](OP(=O)([O-])[O-])[C@@H]3O)[C@@H](O)[C@H]2O)=C1>>[H][C@@]12CC[C@]3([H])[C@]([H])(CC[C@]4(C)C(=O)CC[C@@]34[H])[C@@]1(C)CCC(=O)C2.NC(=O)C1=CN([C@@H]2O[C@H](COP(=O)([O-])OP(=O)([O-])OC[C@H]3O[C@@H](N4C=NC5=C4N=CN=C5N)[C@H](OP(=O)([O-])[O-])[C@@H]3O)[C@@H](O)[C@H]2O)C=CC1.[H+]
Status: approved, chemically balanced.
Specific form of: a 3alpha-hydroxysteroid + NADP(+) = a 3-oxosteroid + NADPH + H(+) (RHEA:34783)

Enzymes curated in Swiss-Prot (11 proteins, 7 organisms):
- Homo sapiens (Human): AKR1C4 (P17516; physiological direction right-to-left; experimental; PMID:10998348, PMID:7650035); AKR1C2 (P52895; physiological direction right-to-left; experimental; PMID:10998348, PMID:9716498); AKR1C1 (Q04828; physiological direction right-to-left; experimental; PMID:10998348)
- Macaca fuscata fuscata (Japanese macaque): AKR1C4 (Q95JH4; physiological direction right-to-left; experimental; PMID:15618685); AKR1C1 (Q95JH6; physiological direction right-to-left; by similarity)
- Mus musculus (Mouse): Akr1c21 (Q91WR5; experimental; PMID:15577209, PMID:17442338, PMID:20124700)
- Bos taurus (Bovine): AKR1C4 (P52898; physiological direction right-to-left; by similarity)
- Macaca fascicularis (Crab-eating macaque) (Cynomolgus monkey): AKR1C4 (Q95JH5; physiological direction right-to-left; by similarity); AKR1C1 (Q95JH7; physiological direction right-to-left; by similarity)
- Pongo abelii (Sumatran orangutan) (Pongo pygmaeus abelii): AKR1C1 (Q5REQ0; physiological direction right-to-left; by similarity)
- Rattus norvegicus (Rat): Akr1c21 (Q6AYQ2)

Literature: PMID:10998348, PMID:17442338, PMID:20124700, PMID:15577209

Enzyme classification: EC 1.1.1.209, 3(or 17)alpha-hydroxysteroid dehydrogenase
Gene Ontology function: GO:0047023 androsterone dehydrogenase [NAD(P)+] activity
Cross-references: MetaCyc 1.1.1.209-RXN; KEGG R02477
Rhea entry RHEA:20377.
